Pathway: methylglyoxal degradation
Organism: Roseobacter denitrificans (strain ATCC 33942 / OCh 114) (Erythrobacter sp. (strain OCh 114)) (Roseobacter denitrificans)

Class: Secondary metabolite metabolism

Sub-pathway: (R)-lactate from methylglyoxal
Step 2 of 2: Hydroxyacylglutathione hydrolase, gene gloB (RD1_3539), UniProt Q162S3, EC 3.1.2.6
  an S-(2-hydroxyacyl)glutathione + H2O = a 2-hydroxy carboxylate + glutathione + H(+) [RHEA:21864]
  Cofactors: Zn(2+)
  Evidence for the pathway: by sequence model
